Swimming behavior enabled by vps11 Drer
GO-CAM causal activity model. Organism: Danio rerio.

Activities:
1. activity of vps11 [mutant phenotype: PMID 35241734]
   is causally upstream of or within swimming behavior [mutant phenotype: PMID 35241734]
2. activity of vps11 [mutant phenotype: PMID 35241734]
   is causally upstream of or within optokinetic behavior [mutant phenotype: PMID 35241734]
3. activity of vps11 [mutant phenotype: PMID 35241734]
   is causally upstream of or within response to auditory stimulus [mutant phenotype: PMID 35241734]
4. activity of vps11 [mutant phenotype: PMID 35241734]
   is causally upstream of or within habituation [mutant phenotype: PMID 35241734]
Other statements:
- habituation
- molecular_function
- optokinetic behavior
- response to auditory stimulus
- swimming behavior
- vps11

Gene products: vps11